Curated chemical-gene interactions, Comparative Toxicogenomics Database (part 5 of 5)
Organism: Homo sapiens

- [the compound binds to Copper] which results in decreased expression of SLC16A9 mRNA (PMID 20971185)
- [the compound binds to Copper] which results in decreased expression of SLC19A1 mRNA (PMID 20971185)
- [the compound binds to Copper] which results in decreased expression of SLC1A3 mRNA (PMID 20971185)
- [the compound binds to Copper] which results in increased expression of SLC1A4 mRNA (PMID 20971185)
- [the compound binds to Copper] which results in increased expression of SLC22A15 mRNA (PMID 20971185)
- [the compound binds to Copper] which results in decreased expression of SLC25A10 mRNA (PMID 20971185)
- [the compound binds to Copper] which results in decreased expression of SLC25A15 mRNA (PMID 20971185)
- [the compound binds to Copper] which results in decreased expression of SLC25A23 mRNA (PMID 20971185)
- [the compound binds to Copper] which results in increased expression of SLC25A36 mRNA (PMID 20971185)
- [the compound binds to Copper] which results in decreased expression of SLC27A2 mRNA (PMID 20971185)
- [the compound binds to Copper] which results in decreased expression of SLC27A5 mRNA (PMID 20971185)
- [the compound binds to Copper] which results in decreased expression of SLC29A1 mRNA (PMID 20971185)
- [the compound binds to Copper] which results in decreased expression of SLC29A2 mRNA (PMID 20971185)
- [the compound binds to Copper] which results in increased expression of SLC2A1 mRNA (PMID 20971185)
- [the compound binds to Copper] which results in decreased expression of SLC2A4RG mRNA (PMID 20971185)
- [the compound binds to Copper] which results in increased expression of SLC30A1 mRNA (PMID 20971185)
- [the compound binds to Copper] which results in increased expression of SLC31A1 mRNA (PMID 20971185)
- [the compound binds to Copper] which results in increased expression of SLC33A1 mRNA (PMID 20971185)
- [the compound binds to Copper] which results in decreased expression of SLC33A2 mRNA (PMID 20971185)
- [the compound binds to Copper] which results in decreased expression of SLC35G1 mRNA (PMID 20971185)
- [the compound binds to Copper] which results in increased expression of SLC35G2 mRNA (PMID 20971185)
- [the compound binds to Copper] which results in decreased expression of SLC37A4 mRNA (PMID 20971185)
- [the compound binds to Copper] which results in increased expression of SLC3A2 mRNA (PMID 20971185)
- [the compound binds to Copper] which results in decreased expression of SLC45A3 mRNA (PMID 20971185)
- [the compound binds to Copper] which results in decreased expression of SLC68A1 mRNA (PMID 20971185)
- [the compound binds to Copper] which results in increased expression of SLC7A11 mRNA (PMID 20971185)
- [the compound binds to Copper] which results in decreased expression of SLC7A2 mRNA (PMID 20971185)
- [the compound binds to Copper] which results in decreased expression of SLC7A8 mRNA (PMID 20971185)
- [the compound binds to Copper] which results in decreased expression of SLC8A1 mRNA (PMID 20971185)
- [the compound binds to Copper] which results in decreased expression of SLC9A3-OT1 mRNA (PMID 20971185)
- [the compound binds to Copper] which results in increased expression of SLC9A5 mRNA (PMID 20971185)
- [the compound binds to Copper] which results in increased expression of SLFN5 mRNA (PMID 20971185)
- [the compound binds to Copper] which results in decreased expression of SLITRK5 mRNA (PMID 20971185)
- [the compound binds to Copper] which results in increased expression of SLITRK6 mRNA (PMID 20971185)
- [the compound binds to Copper] which results in increased expression of SLPI mRNA (PMID 20971185)
- [the compound binds to Copper] which results in decreased expression of SMAD5 mRNA (PMID 20971185)
- [the compound binds to Copper] which results in decreased expression of SMARCD2 mRNA (PMID 20971185)
- [the compound binds to Copper] which results in decreased expression of SMC6 mRNA (PMID 20971185)
- [the compound binds to Copper] which results in decreased expression of SNRNP25 mRNA (PMID 20971185)
- [the compound binds to Copper] which results in decreased expression of SNRPA1 mRNA (PMID 20971185)
- [the compound binds to Copper] which results in decreased expression of SNRPD1 mRNA (PMID 20971185)
- [the compound binds to Copper] which results in increased expression of SNX16 mRNA (PMID 20971185)
- [the compound binds to Copper] which results in decreased expression of SOBP mRNA (PMID 20971185)
- [the compound binds to Copper] which results in decreased expression of SORD mRNA (PMID 20971185)
- [the compound binds to Copper] which results in decreased expression of SOX4 mRNA (PMID 20971185)
- [the compound binds to Copper] which results in decreased expression of SOX9 mRNA (PMID 20971185)
- [the compound binds to Copper] which results in decreased expression of SPATC1L mRNA (PMID 20971185)
- [the compound binds to Copper] which results in decreased expression of SPC25 mRNA (PMID 20971185)
- [the compound binds to Copper] which results in decreased expression of SPIN4 mRNA (PMID 20971185)
- [the compound binds to Copper] which results in increased expression of SPINK1 mRNA (PMID 20971185)
- [the compound binds to Copper] which results in increased expression of SPINK13 mRNA (PMID 20971185)
- [the compound binds to Copper] which results in increased expression of SPPL2A mRNA (PMID 20971185)
- [the compound binds to Copper] which results in decreased expression of SPR mRNA (PMID 20971185)
- [the compound binds to Copper] which results in decreased expression of SPRY1 mRNA (PMID 20971185)
- [the compound binds to Copper] which results in increased expression of SPSB1 mRNA (PMID 20971185)
- [the compound binds to Copper] which results in decreased expression of SPTSSB mRNA (PMID 20971185)
- [the compound binds to Copper] which results in increased expression of SPX mRNA (PMID 20971185)
- [the compound binds to Copper] which results in decreased expression of SQLE mRNA (PMID 20971185)
- [the compound binds to Copper] which results in increased expression of SQSTM1 mRNA (PMID 20971185)
- [the compound binds to Copper] which results in decreased expression of SREBF1 mRNA (PMID 20971185)
- [the compound binds to Copper] which results in increased expression of SRGN mRNA (PMID 20971185)
- [the compound binds to Copper] which results in decreased expression of SRI mRNA (PMID 20971185)
- [the compound binds to Copper] which results in decreased expression of SRM mRNA (PMID 20971185)
- [the compound binds to Copper] which results in decreased expression of SRSF1 mRNA (PMID 20971185)
- [the compound binds to Copper] which results in decreased expression of SRSF10 mRNA (PMID 20971185)
- [the compound binds to Copper] which results in increased expression of SRSF4 mRNA (PMID 20971185)
- [the compound binds to Copper] which results in decreased expression of SRSF7 mRNA (PMID 20971185)
- [the compound binds to Copper] which results in increased expression of SRXN1 mRNA (PMID 20971185)
- [the compound binds to Copper] which results in decreased expression of SSBP3 mRNA (PMID 20971185)
- [the compound binds to Copper] which results in decreased expression of SSBP4 mRNA (PMID 20971185)
- [the compound binds to Copper] which results in increased expression of SSX1 mRNA (PMID 20971185)
- [the compound binds to Copper] which results in increased expression of ST20 mRNA (PMID 20971185)
- [the compound binds to Copper] which results in increased expression of ST8SIA4 mRNA (PMID 20971185)
- [the compound binds to Copper] which results in increased expression of STAM2 mRNA (PMID 20971185)
- [the compound binds to Copper] which results in increased expression of STC2 mRNA (PMID 20971185)
- [the compound binds to Copper] which results in increased expression of STK17B mRNA (PMID 20971185)
- [the compound binds to Copper] which results in increased expression of STK32A mRNA (PMID 20971185)
- [the compound binds to Copper] which results in decreased expression of STMN1 mRNA (PMID 20971185)
- [the compound binds to Copper] which results in decreased expression of STMN3 mRNA (PMID 20971185)
- [the compound binds to Copper] which results in decreased expression of STMP1 mRNA (PMID 20971185)
- [the compound binds to Copper] which results in increased expression of STPG1 mRNA (PMID 20971185)
- [the compound binds to Copper] which results in decreased expression of STX10 mRNA (PMID 20971185)
- [the compound binds to Copper] which results in increased expression of STX3 mRNA (PMID 20971185)
- [the compound binds to Copper] which results in increased expression of STYK1 mRNA (PMID 20971185)
- [the compound binds to Copper] which results in decreased expression of SUB1 mRNA (PMID 20971185)
- [the compound binds to Copper] which results in decreased expression of SULF2 mRNA (PMID 20971185)
- [the compound binds to Copper] which results in increased expression of SUN3 mRNA (PMID 20971185)
- [the compound binds to Copper] which results in decreased expression of SUSD3 mRNA (PMID 20971185)
- [the compound binds to Copper] which results in decreased expression of SUV39H2 mRNA (PMID 20971185)
- [the compound binds to Copper] which results in decreased expression of SYNCRIP mRNA (PMID 20971185)
- [the compound binds to Copper] which results in increased expression of SYNE1 mRNA (PMID 20971185)
- [the compound binds to Copper] which results in decreased expression of SYNGR1 mRNA (PMID 20971185)
- [the compound binds to Copper] which results in decreased expression of SYNM mRNA (PMID 20971185)
- [the compound binds to Copper] which results in increased expression of SYT1 mRNA (PMID 20971185)
- [the compound binds to Copper] which results in increased expression of SYT7 mRNA (PMID 20971185)
- [the compound binds to Copper] which results in decreased expression of TACC3 mRNA (PMID 20971185)
- [the compound binds to Copper] which results in increased expression of TAF13 mRNA (PMID 20971185)
- [the compound binds to Copper] which results in increased expression of TAGLN mRNA (PMID 20971185)
- [the compound binds to Copper] which results in decreased expression of TAMM41 mRNA (PMID 20971185)
- [the compound binds to Copper] which results in decreased expression of TANGO6 mRNA (PMID 20971185)
- [the compound binds to Copper] which results in decreased expression of TASOR2 mRNA (PMID 20971185)
- [the compound binds to Copper] which results in increased expression of TAX1BP1 mRNA (PMID 20971185)
- [the compound binds to Copper] which results in decreased expression of TBC1D16 mRNA (PMID 20971185)
- [the compound binds to Copper] which results in decreased expression of TBC1D24 mRNA (PMID 20971185)
- [the compound binds to Copper] which results in decreased expression of TBC1D30 mRNA (PMID 20971185)
- [the compound binds to Copper] which results in decreased expression of TBC1D4 mRNA (PMID 20971185)
- [the compound binds to Copper] which results in decreased expression of TBL1XR1 mRNA (PMID 20971185)
- [the compound binds to Copper] which results in increased expression of TBRG1 mRNA (PMID 20971185)
- [the compound binds to Copper] which results in decreased expression of TBX1 mRNA (PMID 20971185)
- [the compound binds to Copper] which results in decreased expression of TCEA3 mRNA (PMID 20971185)
- [the compound binds to Copper] which results in decreased expression of TCF19 mRNA (PMID 20971185)
- [the compound binds to Copper] which results in decreased expression of TCF3 mRNA (PMID 20971185)
- [the compound binds to Copper] which results in decreased expression of TCF4 mRNA (PMID 20971185)
- [the compound binds to Copper] which results in decreased expression of TCN1 mRNA (PMID 20971185)
- [the compound binds to Copper] which results in decreased expression of TCOF1 mRNA (PMID 20971185)
- [the compound binds to Copper] which results in increased expression of TCP11L2 mRNA (PMID 20971185)
- [the compound binds to Copper] which results in decreased expression of TEAD2 mRNA (PMID 20971185)
- [the compound binds to Copper] which results in decreased expression of TEAD4 mRNA (PMID 20971185)
- [the compound binds to Copper] which results in decreased expression of TEDC2 mRNA (PMID 20971185)
- [the compound binds to Copper] which results in increased expression of TEKT4P2 mRNA (PMID 20971185)
- [the compound binds to Copper] which results in decreased expression of TENM4 mRNA (PMID 20971185)
- [the compound binds to Copper] which results in increased expression of TENT5B mRNA (PMID 20971185)
- [the compound binds to Copper] which results in increased expression of TEX19 mRNA (PMID 20971185)
- [the compound binds to Copper] which results in decreased expression of TFB1M mRNA (PMID 20971185)
- [the compound binds to Copper] which results in decreased expression of TFDP1 mRNA (PMID 20971185)
- [the compound binds to Copper] which results in increased expression of TFEC mRNA (PMID 20971185)
- [the compound binds to Copper] which results in increased expression of TFF1 mRNA (PMID 20971185)
- [the compound binds to Copper] which results in increased expression of TFF2 mRNA (PMID 20971185)
- [the compound binds to Copper] which results in increased expression of TFPI mRNA (PMID 20971185)
- [the compound binds to Copper] which results in increased expression of TGIF1 mRNA (PMID 20971185)
- [the compound binds to Copper] which results in decreased expression of TGIF2 mRNA (PMID 20971185)
- [the compound binds to Copper] which results in increased expression of THBS1 mRNA (PMID 20971185)
- [the compound binds to Copper] which results in decreased expression of THEM6 mRNA (PMID 20971185)
- [the compound binds to Copper] which results in decreased expression of THOP1 mRNA (PMID 20971185)
- [the compound binds to Copper] which results in decreased expression of THYN1 mRNA (PMID 20971185)
- [the compound binds to Copper] which results in decreased expression of TIA1 mRNA (PMID 20971185)
- [the compound binds to Copper] which results in decreased expression of TICRR mRNA (PMID 20971185)
- [the compound binds to Copper] which results in decreased expression of TIMM13 mRNA (PMID 20971185)
- [the compound binds to Copper] which results in increased expression of TIMP4 mRNA (PMID 20971185)
- [the compound binds to Copper] which results in increased expression of TINCR mRNA (PMID 20971185)
- [the compound binds to Copper] which results in decreased expression of TIPIN mRNA (PMID 20971185)
- [the compound binds to Copper] which results in decreased expression of TK1 mRNA (PMID 20971185)
- [the compound binds to Copper] which results in increased expression of TLCD2 mRNA (PMID 20971185)
- [the compound binds to Copper] which results in decreased expression of TM9SF3 mRNA (PMID 20971185)
- [the compound binds to Copper] which results in decreased expression of TMC5 mRNA (PMID 20971185)
- [the compound binds to Copper] which results in decreased expression of TMED4 mRNA (PMID 20971185)
- [the compound binds to Copper] which results in increased expression of TMEM106B mRNA (PMID 20971185)
- [the compound binds to Copper] which results in decreased expression of TMEM109 mRNA (PMID 20971185)
- [the compound binds to Copper] which results in decreased expression of TMEM117 mRNA (PMID 20971185)
- [the compound binds to Copper] which results in decreased expression of TMEM120B mRNA (PMID 20971185)
- [the compound binds to Copper] which results in decreased expression of TMEM14A mRNA (PMID 20971185)
- [the compound binds to Copper] which results in increased expression of TMEM156 mRNA (PMID 20971185)
- [the compound binds to Copper] which results in increased expression of TMEM167A mRNA (PMID 20971185)
- [the compound binds to Copper] which results in increased expression of TMEM168 mRNA (PMID 20971185)
- [the compound binds to Copper] which results in decreased expression of TMEM177 mRNA (PMID 20971185)
- [the compound binds to Copper] which results in decreased expression of TMEM201 mRNA (PMID 20971185)
- [the compound binds to Copper] which results in decreased expression of TMEM237 mRNA (PMID 20971185)
- [the compound binds to Copper] which results in decreased expression of TMEM25 mRNA (PMID 20971185)
- [the compound binds to Copper] which results in decreased expression of TMEM30B mRNA (PMID 20971185)
- [the compound binds to Copper] which results in increased expression of TMEM39A mRNA (PMID 20971185)
- [the compound binds to Copper] which results in increased expression of TMEM40 mRNA (PMID 20971185)
- [the compound binds to Copper] which results in increased expression of TMEM50B mRNA (PMID 20971185)
- [the compound binds to Copper] which results in decreased expression of TMEM52 mRNA (PMID 20971185)
- [the compound binds to Copper] which results in decreased expression of TMEM74 mRNA (PMID 20971185)
- [the compound binds to Copper] which results in decreased expression of TMEM97 mRNA (PMID 20971185)
- [the compound binds to Copper] which results in decreased expression of TMPO mRNA (PMID 20971185)
- [the compound binds to Copper] which results in decreased expression of TMTC4 mRNA (PMID 20971185)
- [the compound binds to Copper] which results in increased expression of TNFAIP6 mRNA (PMID 20971185)
- [the compound binds to Copper] which results in decreased expression of TNFAIP8L1 mRNA (PMID 20971185)
- [the compound binds to Copper] which results in increased expression of TNFRSF10B mRNA (PMID 20971185)
- [the compound binds to Copper] which results in decreased expression of TNFRSF18 mRNA (PMID 20971185)
- [the compound binds to Copper] which results in increased expression of TNFSF18 mRNA (PMID 20971185)
- [the compound binds to Copper] which results in increased expression of TNFSF9 mRNA (PMID 20971185)
- [the compound binds to Copper] which results in increased expression of TNXB mRNA (PMID 20971185)
- [the compound binds to Copper] which results in decreased expression of TOMM40L mRNA (PMID 20971185)
- [the compound binds to Copper] which results in decreased expression of TOP2A mRNA (PMID 20971185)
- [the compound binds to Copper] which results in decreased expression of TOR3A mRNA (PMID 20971185)
- [the compound binds to Copper] which results in increased expression of TPBG mRNA (PMID 20971185)
- [the compound binds to Copper] which results in decreased expression of TPD52 mRNA (PMID 20971185)
- [the compound binds to Copper] which results in decreased expression of TPM3 mRNA (PMID 20971185)
- [the compound binds to Copper] which results in increased expression of TPT1-AS1 mRNA (PMID 20971185)
- [the compound binds to Copper] which results in decreased expression of TPX2 mRNA (PMID 20971185)
- [the compound binds to Copper] which results in decreased expression of TRAF2 mRNA (PMID 20971185)
- [the compound binds to Copper] which results in decreased expression of TRAF5 mRNA (PMID 20971185)
- [the compound binds to Copper] which results in decreased expression of TRERF1 mRNA (PMID 20971185)
- [the compound binds to Copper] which results in increased expression of TRIB3 mRNA (PMID 20971185)
- [the compound binds to Copper] which results in decreased expression of TRIM14 mRNA (PMID 20971185)
- [the compound binds to Copper] which results in increased expression of TRIM16 mRNA (PMID 20971185)
- [the compound binds to Copper] which results in increased expression of TRIM36 mRNA (PMID 20971185)
- [the compound binds to Copper] which results in decreased expression of TRIM7 mRNA (PMID 20971185)
- [the compound binds to Copper] which results in increased expression of TSC22D3 mRNA (PMID 20971185)
- [the compound binds to Copper] which results in decreased expression of TSEN2 mRNA (PMID 20971185)
- [the compound binds to Copper] which results in decreased expression of TSFM mRNA (PMID 20971185)
- [the compound binds to Copper] which results in decreased expression of TSHZ1 mRNA (PMID 20971185)
- [the compound binds to Copper] which results in decreased expression of TSHZ3 mRNA (PMID 20971185)
- [the compound binds to Copper] which results in increased expression of TSLP mRNA (PMID 20971185)
- [the compound binds to Copper] which results in increased expression of TSPAN31 mRNA (PMID 20971185)
- [the compound binds to Copper] which results in increased expression of TSPAN7 mRNA (PMID 20971185)
- [the compound binds to Copper] which results in decreased expression of TSR3 mRNA (PMID 20971185)
- [the compound binds to Copper] which results in increased expression of TTC17 mRNA (PMID 20971185)
- [the compound binds to Copper] which results in decreased expression of TTLL12 mRNA (PMID 20971185)
- [the compound binds to Copper] which results in increased expression of TTLL3 mRNA (PMID 20971185)
- [the compound binds to Copper] which results in increased expression of TTLL7 mRNA (PMID 20971185)
- [the compound binds to Copper] which results in decreased expression of TUBA1B mRNA (PMID 20971185)
- [the compound binds to Copper] which results in decreased expression of TUBG1 mRNA (PMID 20971185)
- [the compound binds to Copper] which results in decreased expression of TWF2 mRNA (PMID 20971185)
- [the compound binds to Copper] which results in increased expression of TXNIP mRNA (PMID 20971185)
- [the compound binds to Copper] which results in increased expression of TXNL1 mRNA (PMID 20971185)
- [the compound binds to Copper] which results in decreased expression of TXNRD3 mRNA (PMID 20971185)
- [the compound binds to Copper] which results in decreased expression of TYMS mRNA (PMID 20971185)
- [the compound binds to Copper] which results in decreased expression of TYSND1 mRNA (PMID 20971185)
- [the compound binds to Copper] which results in decreased expression of UBAC1 mRNA (PMID 20971185)
- [the compound binds to Copper] which results in decreased expression of UBE2C mRNA (PMID 20971185)
- [the compound binds to Copper] which results in decreased expression of UBE2T mRNA (PMID 20971185)
- [the compound binds to Copper] which results in increased expression of UBE2W mRNA (PMID 20971185)
- [the compound binds to Copper] which results in increased expression of UBN2 mRNA (PMID 20971185)
- [the compound binds to Copper] which results in increased expression of UBR4 mRNA (PMID 20971185)
- [the compound binds to Copper] which results in decreased expression of UBR7 mRNA (PMID 20971185)
- [the compound binds to Copper] which results in decreased expression of UBTF mRNA (PMID 20971185)
- [the compound binds to Copper] which results in decreased expression of UHRF1 mRNA (PMID 20971185)
- [the compound binds to Copper] which results in increased expression of ULBP2 mRNA (PMID 20971185)
- [the compound binds to Copper] which results in decreased expression of UMPS mRNA (PMID 20971185)
- [the compound binds to Copper] which results in decreased expression of UNC5C mRNA (PMID 20971185)
- [the compound binds to Copper] which results in decreased expression of UNG mRNA (PMID 20971185)
- [the compound binds to Copper] which results in increased expression of UPP1 mRNA (PMID 20971185)
- [the compound binds to Copper] which results in increased expression of UQCC1 mRNA (PMID 20971185)
- [the compound binds to Copper] which results in increased expression of UQCRC2 mRNA (PMID 20971185)
- [the compound binds to Copper] which results in decreased expression of USP13 mRNA (PMID 20971185)
- [the compound binds to Copper] which results in increased expression of USP49 mRNA (PMID 20971185)
- [the compound binds to Copper] which results in increased expression of USP53 mRNA (PMID 20971185)
- [the compound binds to Copper] which results in decreased expression of UTS2B mRNA (PMID 20971185)
- [the compound binds to Copper] which results in decreased expression of VASH2 mRNA (PMID 20971185)
- [the compound binds to Copper] which results in increased expression of VEGFA mRNA (PMID 20971185)
- [the compound binds to Copper] which results in increased expression of VEPH1 mRNA (PMID 20971185)
- [the compound binds to Copper] which results in increased expression of VIP mRNA (PMID 20971185)
- [the compound binds to Copper] which results in increased expression of VLDLR mRNA (PMID 20971185)
- [the compound binds to Copper] which results in decreased expression of VSIG1 mRNA (PMID 20971185)
- [the compound binds to Copper] which results in increased expression of WBP4 mRNA (PMID 20971185)
- [the compound binds to Copper] which results in decreased expression of WDHD1 mRNA (PMID 20971185)
- [the compound binds to Copper] which results in decreased expression of WDR18 mRNA (PMID 20971185)
- [the compound binds to Copper] which results in increased expression of WDR26 mRNA (PMID 20971185)
- [the compound binds to Copper] which results in decreased expression of WDR35 mRNA (PMID 20971185)
- [the compound binds to Copper] which results in decreased expression of WDR4 mRNA (PMID 20971185)
- [the compound binds to Copper] which results in decreased expression of WDR76 mRNA (PMID 20971185)
- [the compound binds to Copper] which results in decreased expression of WDR90 mRNA (PMID 20971185)
- [the compound binds to Copper] which results in increased expression of WIPI1 mRNA (PMID 20971185)
- [the compound binds to Copper] which results in decreased expression of WNT10B mRNA (PMID 20971185)
- [the compound binds to Copper] which results in increased expression of WSB1 mRNA (PMID 20971185)
- [the compound binds to Copper] which results in decreased expression of WT1 mRNA (PMID 20971185)
- [the compound binds to Copper] which results in increased expression of WWC3 mRNA (PMID 20971185)
- [the compound binds to Copper] which results in decreased expression of WWTR1 mRNA (PMID 20971185)
- [the compound binds to Copper] which results in increased expression of XBP1 mRNA (PMID 20971185)
- [the compound binds to Copper] which results in increased expression of XIAP mRNA (PMID 20971185)
- [the compound binds to Copper] which results in decreased expression of XPA mRNA (PMID 20971185)
- [the compound binds to Copper] which results in decreased expression of XRCC3 mRNA (PMID 20971185)
- [the compound binds to Copper] which results in decreased expression of YDJC mRNA (PMID 20971185)
- [the compound binds to Copper] which results in increased expression of YIPF6 mRNA (PMID 20971185)
- [the compound binds to Copper] which results in increased expression of YME1L1 mRNA (PMID 20971185)
- [the compound binds to Copper] which results in increased expression of YOD1 mRNA (PMID 20971185)
- [the compound binds to Copper] which results in increased expression of YPEL5 mRNA (PMID 20971185)
- [the compound binds to Copper] which results in increased expression of ZBTB1 mRNA (PMID 20971185)
- [the compound binds to Copper] which results in increased expression of ZBTB20 mRNA (PMID 20971185)
- [the compound binds to Copper] which results in increased expression of ZBTB34 mRNA (PMID 20971185)
- [the compound binds to Copper] which results in increased expression of ZBTB43 mRNA (PMID 20971185)
- [the compound binds to Copper] which results in increased expression of ZC3H6 mRNA (PMID 20971185)
- [the compound binds to Copper] which results in increased expression of ZCCHC12 mRNA (PMID 20971185)
- [the compound binds to Copper] which results in increased expression of ZDHHC11 mRNA (PMID 20971185)
- [the compound binds to Copper] which results in increased expression of ZFAND2A mRNA (PMID 20971185)
- [the compound binds to Copper] which results in increased expression of ZFAS1 mRNA (PMID 20971185)
- [the compound binds to Copper] which results in increased expression of ZFP36 mRNA (PMID 20971185)
- [the compound binds to Copper] which results in increased expression of ZHX2 mRNA (PMID 20971185)
- [the compound binds to Copper] which results in increased expression of ZMYM2 mRNA (PMID 20971185)
- [the compound binds to Copper] which results in decreased expression of ZMYM3 mRNA (PMID 20971185)
- [the compound binds to Copper] which results in decreased expression of ZMYND19 mRNA (PMID 20971185)
- [the compound binds to Copper] which results in increased expression of ZNF117 mRNA (PMID 20971185)
- [the compound binds to Copper] which results in increased expression of ZNF207 mRNA (PMID 20971185)
- [the compound binds to Copper] which results in increased expression of ZNF222 mRNA (PMID 20971185)
- [the compound binds to Copper] which results in increased expression of ZNF230 mRNA (PMID 20971185)
- [the compound binds to Copper] which results in increased expression of ZNF264 mRNA (PMID 20971185)
- [the compound binds to Copper] which results in increased expression of ZNF333 mRNA (PMID 20971185)
- [the compound binds to Copper] which results in increased expression of ZNF33A mRNA (PMID 20971185)
- [the compound binds to Copper] which results in increased expression of ZNF33B mRNA (PMID 20971185)
- [the compound binds to Copper] which results in increased expression of ZNF404 mRNA (PMID 20971185)
- [the compound binds to Copper] which results in increased expression of ZNF473 mRNA (PMID 20971185)
- [the compound binds to Copper] which results in decreased expression of ZNF618 mRNA (PMID 20971185)
- [the compound binds to Copper] which results in increased expression of ZNF641 mRNA (PMID 20971185)
- [the compound binds to Copper] which results in increased expression of ZNF654 mRNA (PMID 20971185)
- [the compound binds to Copper] which results in increased expression of ZNF678 mRNA (PMID 20971185)
- [the compound binds to Copper] which results in increased expression of ZNF731P mRNA (PMID 20971185)
- [the compound binds to Copper] which results in increased expression of ZNF805 mRNA (PMID 20971185)
- [the compound binds to Copper] which results in increased expression of ZNF83 mRNA (PMID 20971185)
- [the compound binds to Copper] which results in increased expression of ZSWIM6 mRNA (PMID 20971185)

Compound: NSC 689534 (MeSH C558013)
